Automatic matches of the figure's words to Homo sapiens gene names (unchecked): TNF, CD28, TRAF6, TRAF2, LCK, ZAP70, SYK, PDK1, PLCG1

Caption: Activation of the canonical NF-κB pathway. Simplified schematic presentation of NF-κB activation by different cellular receptors. Binding of the TCR-CD3 complex to antigens presented by MHC molecules induces LCK-dependent phosphorylation of ITAMs in the cytoplasmic tail of CD3. This in turn recruits ZAP70, which induces a signal cascade involving activation of PLCγ1 and PKC . Alternatively, PKC can also be activated via a signal cascade including PI3K following binding of the TCR costimulatory factor CD28 to a B7 ligand. PKC subsequently activates the CBM complex consisting of CARD11, BCL10 and MALT1, which activates TAK1 in a TRAF6 dependent manner. Ligand binding to TLRs or TNF receptors also induces TAK1 activation in a TRAF6- or TRAF2-dependent manner, respectively. In humans (and to a much lesser extent in chimpanzees), the cellular restriction factor tetherin also acquired the ability to activate NF-κB. Upon tethering of newly formed viral particles and clustering of tetherin dimers, the cytoplasmic tail of tetherin becomes phosphorylated at a conserved YxY motif by a Scr-family kinase in a RICH2-dependent manner, recruiting SYK, which initiates a signaling cascade involving TRAF2 and/or TRAF6 resulting in the activation of TAK1. TAK1 subsequently phosphorylates IKKβ at two serine residues in the activation loop to activate IKK. Furthermore, TRAFs activate NEMO by poly-ubiquitination, followed by activation of the catalytic subunits IKKα and IKKβ. Subsequently, IκB is phosphorylated and poly-ubiquitinated by the SCF/β-TrCP complex, which results in its proteasomal degradation, thereby releasing p50/p65 heterodimers, which translocate to the nucleus where they bind to specific κB binding sites and initiate NF-κB-dependent gene expression.
Paper: Primate Lentiviruses Modulate NF-κB Activity by Multiple Mechanisms to Fine-Tune Viral and Cellular Gene Expression. Elena Heusinger, et al. Front Microbiol. 2017;8:198. PMC5306280, F1
Pathway figure: Activation of the canonical NFKB pathway
